TSR-GLU (cpd29605) in ModelSEED biochemistry

Formed in:
- H2O + TSR-GLN <=> NH3 + TSR-GLU (rxn27758, EC 3.5.1.-)
- H2O + TSR-GLUME <=> Methanol + TSR-GLU (rxn27991, EC 3.1.1.-)
Consumed in:
- S-Adenosyl-L-methionine + TSR-GLU <=> S-Adenosyl-homocysteine + TSR-GLUME (rxn27762, EC 2.1.1.-)